MNXR201801: reaction in the MetaNetX namespace

Reaction: 3'-dephospho-CoA (MNXM1104543) [side 1] + ADP (MNXM40333) [side 2] = 3'-dephospho-CoA (MNXM1104543) [side 2] + ADP (MNXM40333) [side 1]
Mass and charge balanced. Transport between compartments.

The same reaction in each source database:
- Rhea 72843: 3'-dephospho-CoA(in) + ADP(out) = 3'-dephospho-CoA(out) + ADP(in)
